Regulon: SPL regulon
Species: Arabidopsis thaliana
Database: ATRM (Arabidopsis Transcriptional Regulatory Map)
Regulator gene: AT4G27330, sporocyteless (SPL)

Activated targets (6):
- SEP3 (AT1G24260), K-box region and MADS-box transcription factor family protein: PMID 19726570
- WUS (AT2G17950), Homeodomain-like superfamily protein: PMID 15328016
- AG (AT4G18960), K-box region and MADS-box transcription factor family protein: PMID 19726570
- AP2 (AT4G36920), Integrase-type DNA-binding superfamily protein: PMID 19726570
- EMS1 (AT5G07280), Leucine-rich repeat transmembrane protein kinase: PMID 17666023
- AT5G65700, beta-amylase 1: PMID 16751349

Repressed targets (6):
- INO (AT1G23420), Plant-specific transcription factor YABBY family protein: PMID 17666023, 12183381, 17693535, 10601041, 15131247, 14731261, 15299139, 15328016
- YUC2 (AT4G13260), Flavin-binding monooxygenase family protein: PMID 18557819
- ATML1 (AT4G21750), Homeobox-leucine zipper family protein / lipid-binding START domain-containing protein: PMID 17666023
- YUC1 (AT4G32540), Flavin-binding monooxygenase family protein: PMID 18557819
- BRI1 (AT4G39400), Leucine-rich receptor-like protein kinase family protein: PMID 17666023
- YUC6 (AT5G25620), Flavin-binding monooxygenase family protein: PMID 18557819
